TRP5 (SGD:S000002994)
Organism: Saccharomyces cerevisiae S288C
Type: Gene Ontology causal activity model

Annotated activities:
- TRP5 acts in L-tryptophan biosynthetic process [mutant phenotype: PMID 10790693]
- TRP5 has tryptophan synthase activity [direct assay: PMID 6342605]
Other statements:
- TRP5 (located in cytoplasm) [high throughput direct assay: PMID 14562095]
- TRP5 (located in nucleus) [high throughput direct assay: PMID 14562095]